cardenolide glucosides biosynthesis (MetaCyc pathway; reactions matched in BKMS-react)

1. UDP-alpha-D-glucose + (digitoxigenin-3beta-yl)-beta-D-quinovoside = glucodigitoxigenin 3-O-beta-D-quinovoside + UDP + H+
   enzyme:  (EC 2.4.1)
   note: natural substrates
   ids: MetaCyc RXN-20959
2. UDP-alpha-D-glucose + digitoxin = purpurea glycoside A + UDP + H+
   enzyme:  (EC 2.4.1.M56)
   note: natural substrates
   ids: MetaCyc RXN-20968
3. UDP-alpha-D-glucose + evatromonoside = glucoevatromonoside + UDP + H+
   enzyme:  (EC 2.4.1.M56)
   note: natural substrates
   ids: MetaCyc RXN-20977
4. UDP-alpha-D-glucose + digitoxigenin = (digitoxigenin-3beta-yl)-beta-D-glucoside + UDP + H+
   enzyme: sterol 3beta-glucosyltransferase (EC 2.4.1.173) [Saccharomyces cerevisiae S288C ATG26; Arabidopsis thaliana UGT80A2, UGT80B1]
   note: natural substrates
   ids: MetaCyc RXN-9821
5. UDP-alpha-D-glucose + digiproside = glucodigifucoside + UDP + H+
   enzyme:  (EC 2.4.1)
   note: natural substrates
   ids: MetaCyc RXN-9823
6. digitoxin + reduced [NADPH-hemoprotein reductase] + dioxygen = digoxin + oxidized [NADPH-hemoprotein reductase] + H2O
   enzyme:  (EC 1.14.14.M45)
   note: natural substrates, generic, protein
   ids: MetaCyc RXN-20961
7. purpurea glycoside A + reduced [NADPH-hemoprotein reductase] + dioxygen = deacetyl-lanatoside C + oxidized [NADPH-hemoprotein reductase] + H2O
   enzyme:  (EC 1.14.14.M45)
   note: natural substrates, generic, protein
   ids: MetaCyc RXN-20969
8. lanatoside A + reduced [NADPH-hemoprotein reductase] + dioxygen = lanatoside C + oxidized [NADPH-hemoprotein reductase] + H2O
   enzyme:  (EC 1.14.14.M45)
   note: natural substrates, generic, protein
   ids: MetaCyc RXN-20972
9. UDP-alpha-D-digitoxose + digitoxigenin didigitoxoside = digitoxin + UDP + H+
   enzyme:  (EC 2.4.1)
   note: natural substrates
   ids: MetaCyc RXN-20967
10. UDP-alpha-D-digitoxose + digitoxigenin = evatromonoside + UDP + H+
   enzyme:  (EC 2.4.1)
   note: natural substrates
   ids: MetaCyc RXN-20976
11. UDP-alpha-D-digitoxose + evatromonoside = digitoxigenin didigitoxoside + UDP + H+
   enzyme:  (EC 2.4.1)
   note: natural substrates
   ids: MetaCyc RXN-20978
12. acetyl-CoA + digitoxin = alpha-acetyldigitoxin + coenzyme A
   enzyme:  (EC 2.3.1.M87)
   note: natural substrates
   ids: MetaCyc RXN-20970
13. acetyl-CoA + purpurea glycoside A = lanatoside A + coenzyme A
   enzyme:  (EC 2.3.1.M87)
   note: natural substrates
   ids: MetaCyc RXN-20980
14. acetyl-CoA + deacetyl-lanatoside C = lanatoside C + coenzyme A
   enzyme:  (EC 2.3.1.M87)
   note: natural substrates
   ids: MetaCyc RXN-20981
15. UDP-alpha-D-fucopyranose + digitoxigenin = digiproside + UDP + H+
   enzyme:  (EC 2.4.1.M57)
   note: natural substrates
   ids: MetaCyc RXN-9822
16. UDP-alpha-D-quinovose + digitoxigenin = (digitoxigenin-3beta-yl)-beta-D-quinovoside + UDP + H+
   enzyme:  (EC 2.4.1.M58)
   note: natural substrates
   ids: MetaCyc RXN-9824
Gene names in square brackets are Swiss-Prot proteins with that EC number.